Organism: Homo sapiens
Source: CellChatDB v2

Ligand -> receptor pairs (+ joins subunits):
- KITLG -> KIT (secreted signaling; KEGG: hsa04080)

Ligand-side genes: KITLG (Kit ligand)
Receptor genes: KIT (Mast/stem cell growth factor receptor Kit)

Signalling family: KIT signalling